Pathway figure: Overall PI3K and MAPK-Erk signaling is complex, but can highly influence the balance between cell survival and death
Paper: PTEN/PI3K and MAPK signaling in protection and pathology following CNS injuries. Chandler L. WALKER, et al. Front Biol (Beijing). ;8(4):10.1007/s11515-013-1255-1. PMC3858858, F4
Candidate Homo sapiens genes, from OCR of the figure and alias matching: PTEN, MTOR, BAD, BAX
Candidate Mus musculus genes, from OCR of the figure and alias matching: Fasl, Pten, Mtor, Bad, Bax

Caption: Overall PI3K and MAPK-Erk signaling is complex, but can highly influence the balance between cell survival and death. Multiple pathway inhibitors exist to further research cell signaling mechanisms. Though normal or pathological conditions can stimulate apoptotic cell death directly through death receptor and caspase activation, numerous signaling activities and interactions within a cell can indirectly influence cell fate. PI3K and MAPK pathways may individually, or through crosstalk, impact cell survival. For example, Akt may activate Erk to inhibit apoptosis. A variety of compounds targeting proteins within these cascades can help deepen our understanding of the complexities of PI3K and MAPK signaling in CNS pathology and protection. FasL = Fas ligand; TNFα = Tumor necrosis factor alpha; MAPKK kinase = Mitogen activated protein kinase kinase kinase; MEK = Mitogen activated protein kinase kinase; Erk = Extracellular signal-regulated kinases; PI3K = Phosphatidylinositol 3-kinase; PTEN = Phosphatase and tensin homolog; mTOR = mammalian target of rapamycin; BAD = Bcl-2-associated death promoter.
